NADH repair (eukaryotes) (MetaCyc pathway; reactions matched in BKMS-react)

1. (6R)-6beta-hydroxy-1,4,5,6-tetrahydronicotinamide-adenine dinucleotide = (6S)-6beta-hydroxy-1,4,5,6-tetrahydronicotinamide-adenine dinucleotide
   enzyme: NAD(P)H-hydrate epimerase (EC 5.1.99.6) [Homo sapiens NAXE; Mus musculus Naxe; Saccharomyces cerevisiae S288C NNR1; Escherichia coli K-12 nnr; Arabidopsis thaliana PPOX1]
   note: natural substrates
   ids: MetaCyc RXN-12752; SABIO-RK 16108; BRENDA BR50341,BS419695
2. ATP + (6S)-6beta-hydroxy-1,4,5,6-tetrahydronicotinamide-adenine dinucleotide = ADP + phosphate + NADH
   enzyme: ATP-dependent NAD(P)H-hydrate dehydratase (EC 4.2.1.93) [Homo sapiens NAXD; Mus musculus Naxd; Saccharomyces cerevisiae S288C NNR2; Arabidopsis thaliana At5g19150]
   note: natural substrates
   ids: KEGG R00129; MetaCyc 4.2.1.93-RXN; SABIO-RK 702; BRENDA BR48342
3. NADH + H2O = (S)-NADHX
   enzyme:  (EC SPONTANEOUS)
   note: Studies in the 1950's have shown that glyceraldehyde 3-phosphate dehydrogenase slowly catalyzes the formation of NADHX from NADH |CITS: [Rafter54]|. The equilibrium of this hydration reaction is in favor (100/1) of the hydrated form |CITS: [3061454]|, making the reaction virtually irreversible.  In addition, NADHX can be formed spontaneously from NADH under slightly acidic conditions.; natural substrates
   ids: MetaCyc RXN-12753
4. NADH + H2O = (R)-NADHX
   enzyme:  (EC SPONTANEOUS)
   note: Studies in the 1950's have shown that glyceraldehyde 3-phosphate dehydrogenase slowly catalyzes the formation of NADHX from NADH |CITS: [Rafter54]|. The equilibrium of this hydration reaction is in favor (100/1) of the hydrated form |CITS: [3061454]|, making the reaction virtually irreversible.  In addition, NADHX can be formed spontaneously from NADH under slightly acidic conditions.; natural substrates
   ids: MetaCyc RXN-12754
Gene names in square brackets are Swiss-Prot proteins with that EC number.